Polyketide biosynthesis in Hypocrea virens (strain Gv29-8 / FGSC 10586) (Gliocladium virens) (Trichoderma virens)

Class: Polyketide biosynthesis

Member: FAD-linked oxidoreductase virI, gene virI, UniProt G9N4A4, EC 1.-.-.-
  Cofactors: FAD
  Function: FAD-linked oxidoreductase; part of the gene cluster that mediates the biosynthesis of virensols and trichoxide, fungal natural products that contain or are derived from a salicylaldehyde core (PubMed:31790246). The pathway begins with the synthesis of the reduced chain in virensol C by the highly reducing polyketide synthase virA via condensation of one acetate and 8 malonate units (PubMed:31790246). VirA has interesting programming rules since the first 2 ketides are fully reduced, the 3 following ketides undergo beta-dehydration, and the last 3 ketides are only reduced to beta-hydroxys to yield the trihydroxy portion (PubMed:31790246). The production of aldehyde virensol C by virA alone is surprising, since virA does not contain a reductase (R) domain that is typically associated with reductive product release in HRPKS (PubMed:31790246). The cupin-domain enzyme virC is involved in enhancing virA product turnover (PubMed:31790246). The short-chain dehydrogenase virB then oxidizes the C-7 alcohol of virensol C to a ketone, yielding virensol D (PubMed:31790246). Virensol D is further transformed to salicylaldehyde 5-deoxyaurocitrin by the short-chain dehydrogenase virD (PubMed:31790246). VirD catalyzes the dehydrogenation of C-3 to form the beta-ketone aldehyde, which is followed by the generation of the nucleophilic C-2 that is required for the intramolecular aldol condensation between C-2 and C-7, itself followed by dehydration and aromatization which leads to salicylaldehyde 5-deoxyaurocitrin (PubMed:31790246). While the dehydrogenation of virensol D is definitely catalyzed by virD, the aldol condensation and dehydration may be uncatalyzed or assisted by virD (PubMed:31790246). The short chain dehydrogenase virG then converts salicylaldehyde 5-deoxyaurocitrin into virensol B which is further hydroxylated by the cytochrome P450 monooxygenase virE to yield the hydroquinone virensol A (PubMed:31790246). VirI then may oxidize virensol A to form the quinone, while virH performs the epoxidation (PubMed:31790246). Finally, the two remaining short-chain dehydrogenases, virK and virL, are probably responsible for reducing the ketones to the corresponding alcohols to furnish the epoxycyclohexanol structure in trichoxide (PubMed:31790246).
  Evidence for the pathway: curator inference (PMID:31790246)
